Dysregulated MET activation, signaling pathway, and tumorigenic consequence
Oncogenic mechanism-based pharmaceutical validation of therapeutics targeting MET receptor tyrosine kinase. Hang-Ping Yao, et al. Ther Adv Med Oncol. 2021;13:17588359211006957. PMC8020248, F2

Dysregulated MET activation, signaling pathway, and tumorigenic consequence. Activation of MET in cancer cells, in general, is mediated through multiple mechanisms including ligand binding, activating mutation, receptor overexpression, aberrant splicing/alternative initiation, and transactivation through other receptor tyrosine kinases such as EGFR, IGF-1R, and RON. HGF-induced MET activation, a classical model, is functional through phosphorylation of several critical tyrosine residues and creates the C-terminal functional docking site, which recruits cytoplasmic molecules such as SOS and GRB2. The negative modulator c-CBL, a ubiquitin ligase, also binds the docking site and mediates MET endocytosis and degradation. Multiple signaling cascades, such as RAS/MAP kinase, PI3K/AKT, Wnt/β-catenin, and TGF-β/SMAD pathways, are activated upon MET phosphorylation in cancer cells, which creates a complex intracellular signaling network. The biological consequence is to induce cell proliferation with a malignant phenotype known as EMT, which leads to increased cellular survival, invasiveness, chemoresistance, and tumorigenic stemness.AKT, BCL-2, B cell lymphoma-2; Cbl, protein kinase B; EMT, epithelial to mesenchymal transition; GRB2, growth factor receptor-bound protein-2; MAP, mitogen-activated protein kinase; PI3K, phosphatidyl-inositol 3 kinase; RAS, reticular activating system; Smad, small mothers against decapentaplegic; SOS, son of sevenless; TGF-β, transforming growth factor-β.

Possible Homo sapiens genes, matched automatically to the figure's text: HGF, EGFR, IGF1R, GRB2, CTNNB1, PI3
